Aldh2, aldehyde dehydrogenase 2 family (mitochondrial) (Rattus norvegicus)
============================================================

Lipid-related gene in the LIPID MAPS Proteome Database (LMP012605). Gene ID 29539. UniProt P11884.

Alternate names: aldehyde dehydrogenase, mitochondrial; ALDH1; ALDH-E2; ALDH class 2; mitochondrial aldehyde dehydrogenase; aldehyde dehydrogenase 2, mitochondrial;
Map Location: 12q16
EC Number: 1.2.1.3
Catalytic Activity: An aldehyde + NAD(+) + H(2)O = a carboxylate + NADH.
Pathway: Alcohol metabolism; ethanol degradation; acetate from ethanol: step 2/2.
Similarity: Belongs to the aldehyde dehydrogenase family
Subcellular Location: Mitochondrion matrix.
Subunit: Homotetramer.
KEGG pathways: Arginine and proline metabolism; Ascorbate and aldarate metabolism; beta-Alanine metabolism; Fatty acid degradation; GABA biosynthesis, eukaryotes, putrescine => GABA; Glycerolipid metabolism; Glycolysis / Gluconeogenesis; Histidine metabolism; Lysine degradation; Metabolic pathways; Pentose and glucuronate interconversions; Pyruvate metabolism; Tryptophan metabolism; Valine, leucine and isoleucine degradation
Reactome pathways: Biological oxidations; Ethanol oxidation; Metabolism; Metabolism of serotonin; Neuronal System; Neurotransmitter Clearance In The Synaptic Cleft; Phase 1 - Functionalization of compounds; Serotonin clearance from the synaptic cleft; Transmission across Chemical Synapses
GO function: aldehyde dehydrogenase (NAD) activity (IDA); identical protein binding (IDA); NADH binding (IDA)
GO process: cellular response to fatty acid (IEP); cellular response to hormone stimulus (IEP); ethanol catabolic process (IEA); liver development (IEP); negative regulation of apoptotic process (IMP); response to estradiol (IEP); response to hyperoxia (IEP); response to lipopolysaccharide (IEP); response to nicotine (IEP); response to progesterone (IEP); response to testosterone (IEP)
GO component: mitochondrion (IDA)
Domains: Aldehyde dehydrogenase N-terminal domain; Aldehyde dehydrogenase domain; Aldehyde dehydrogenase, C-terminal; Aldehyde dehydrogenase, cysteine active site; Aldehyde dehydrogenase, glutamic acid active site; Aldehyde/histidinol dehydrogenase